Aluminum Chloride
Homo sapiens, Comparative Toxicogenomics Database, MeSH D000077410

Aluminum Chloride results in increased expression of mRNA:
- IL1B, IL6, MMP9, MYLK, TNF (PMID 31971835)
- CDKN1A (PMID 36154299)

Aluminum Chloride results in decreased expression of mRNA:
- CLDN1, OCLN (PMID 31971835)
- GFAP, NEFL (PMID 9826787)

Aluminum Chloride results in increased activity of protein:
- CASP3 (PMID 15150681)
- CASR (PMID 16316325)
- STAT1 (PMID 36154299)

Aluminum Chloride results in increased expression of protein:
- CDKN1A, TP53 (PMID 36154299)
- MMP9 (PMID 31971835)

Aluminum Chloride results in decreased expression of protein:
- CLDN1, OCLN (PMID 31971835)

Aluminum Chloride results in decreased phosphorylation of protein:
- AKT1 (PMID 36154299)

Aluminum Chloride results in increased susceptibility to protein modified form:
- APP (PMID 20111991)

Aluminum Chloride affects the folding of protein:
- SNCA (PMID 11553618)

Interactions in context:
- [Aluminum Chloride co-treated with APP protein modified form] results in decreased expression of BACE1 mRNA (PMID 20111991)
- [Aluminum Chloride co-treated with APP protein modified form] results in decreased expression of BACE1 protein (PMID 20111991)
- [Aluminum Chloride co-treated with APP protein modified form] results in decreased expression of BACE2 mRNA (PMID 20111991)
- [Aluminum Chloride co-treated with APP protein modified form] results in decreased expression of BACE2 protein (PMID 20111991)
- [Aluminum Chloride co-treated with APP protein modified form] results in increased expression of BACE1 mRNA (PMID 20111991)
- [Aluminum Chloride co-treated with APP protein modified form] results in increased expression of BACE2 mRNA (PMID 20111991)
- BAK1 protein affects the susceptibility to Aluminum Chloride (PMID 19740541)
- CASP3 protein affects the susceptibility to Aluminum Chloride (PMID 20487627)
- 4-(5-benzo(1,3)dioxol-5-yl-4-pyridin-2-yl-1H-imidazol-2-yl)benzamide inhibits the reaction [[Aluminum Chloride results in increased abundance of Aluminum] which results in decreased expression of CDH1 protein] (PMID 32437896)
- [Aluminum Chloride results in increased abundance of Aluminum] which results in decreased expression of CDH1 mRNA (PMID 32437896)
- [Aluminum Chloride results in increased abundance of Aluminum] which results in decreased expression of CDH1 protein (PMID 32437896)
- Acetylcysteine inhibits the reaction [Aluminum Chloride results in increased expression of CDKN1A protein] (PMID 36154299)
- Aluminum Chloride promotes the reaction [STAT1 protein binds to CDKN1A promoter] (PMID 36154299)
- [Aluminum Chloride promotes the reaction [STAT1 protein binds to CDKN1A promoter]] which results in increased expression of CDKN1A protein (PMID 36154299, 36154299)
- STAT1 protein affects the reaction [Aluminum Chloride results in increased expression of CDKN1A mRNA] (PMID 36154299)
- STAT1 protein affects the reaction [Aluminum Chloride results in increased expression of CDKN1A protein] (PMID 36154299)
- 2-(2-amino-3-methoxyphenyl)-4H-1-benzopyran-4-one inhibits the reaction [Aluminum Chloride results in decreased expression of CLDN1 protein] (PMID 31971835)
- BAY 11-7085 inhibits the reaction [Aluminum Chloride results in decreased expression of CLDN1 protein] (PMID 31971835)
- EPO protein results in decreased susceptibility to Aluminum Chloride (PMID 22174104)
- Aluminum Chloride binds to and affects the folding of and results in decreased activity of GLUD1 protein (PMID 14625697)
- Citric Acid inhibits the reaction [Aluminum Chloride binds to and results in decreased activity of GLUD1 protein] (PMID 14625697)
- Sodium Fluoride inhibits the reaction [Aluminum Chloride binds to and results in decreased activity of GLUD1 protein] (PMID 14625697)
- [Aluminum Chloride co-treated with Ionomycin co-treated with Tetradecanoylphorbol Acetate] results in decreased expression of IFNG mRNA (PMID 29594315)
- [Aluminum Chloride co-treated with Ionomycin co-treated with Tetradecanoylphorbol Acetate] results in decreased expression of IL2 mRNA (PMID 29594315)
- [Aluminum Chloride results in increased abundance of Aluminum] which results in increased expression of MMP7 mRNA (PMID 32437896)
- [Aluminum Chloride results in increased abundance of Aluminum] which results in increased expression of MMP9 mRNA (PMID 32437896)
- 2-(2-amino-3-methoxyphenyl)-4H-1-benzopyran-4-one inhibits the reaction [Aluminum Chloride results in decreased expression of OCLN protein] (PMID 31971835)
- BAY 11-7085 inhibits the reaction [Aluminum Chloride results in decreased expression of OCLN protein] (PMID 31971835)
- Aluminum Chloride results in increased expression of and affects the localization of RELA protein (PMID 31971835)
- 4-(5-benzo(1,3)dioxol-5-yl-4-pyridin-2-yl-1H-imidazol-2-yl)benzamide inhibits the reaction [[Aluminum Chloride results in increased abundance of Aluminum] which results in increased expression of SNAI1 protein] (PMID 32437896)
- [Aluminum Chloride results in increased abundance of Aluminum] which results in increased expression of SNAI1 mRNA (PMID 32437896)
- [Aluminum Chloride results in increased abundance of Aluminum] which results in increased expression of SNAI1 protein (PMID 32437896)
- Acetylcysteine inhibits the reaction [Aluminum Chloride results in increased phosphorylation of STAT1 protein] (PMID 36154299)
- Aluminum Chloride results in increased expression of and results in increased phosphorylation of STAT1 protein (PMID 36154299)
- pyrazolanthrone inhibits the reaction [Aluminum Chloride results in increased activity of STAT1 protein] (PMID 36154299)
- pyrazolanthrone inhibits the reaction [Aluminum Chloride results in increased phosphorylation of STAT1 protein] (PMID 36154299)
- [Aluminum Chloride results in increased abundance of Aluminum] which results in increased expression of TGFB1 mRNA (PMID 32437896)
- 4-(5-benzo(1,3)dioxol-5-yl-4-pyridin-2-yl-1H-imidazol-2-yl)benzamide inhibits the reaction [[Aluminum Chloride results in increased abundance of Aluminum] which results in increased expression of VEGFA protein] (PMID 32437896)
- [Aluminum Chloride results in increased abundance of Aluminum] which results in increased expression of and results in increased secretion of VEGFA protein (PMID 32437896)
- [Aluminum Chloride results in increased abundance of Aluminum] which results in increased secretion of VEGFA protein (PMID 32437896)
- 4-(5-benzo(1,3)dioxol-5-yl-4-pyridin-2-yl-1H-imidazol-2-yl)benzamide inhibits the reaction [[Aluminum Chloride results in increased abundance of Aluminum] which results in increased expression of VIM protein] (PMID 32437896)
- [Aluminum Chloride results in increased abundance of Aluminum] which results in increased expression of VIM mRNA (PMID 32437896)
- [Aluminum Chloride results in increased abundance of Aluminum] which results in increased expression of VIM protein (PMID 32437896)

Effects on cell and tissue processes:
- [[Aluminum Chloride results in increased abundance of Aluminum] which results in increased secretion of VEGFA protein] which results in increased angiogenesis, in HT29 Cells (PMID 32437896)
- [Aluminum Chloride results in increased abundance of Aluminum] inhibits the reaction [Calcimycin results in increased apoptotic process], in Bronchi, Epithelial Cells, Cell Line (PMID 26419736)
- [Aluminum Chloride results in increased abundance of Aluminum] which results in decreased cell adhesion, in HT29 Cells (PMID 32437896)
- 4-(5-benzo(1,3)dioxol-5-yl-4-pyridin-2-yl-1H-imidazol-2-yl)benzamide inhibits the reaction [[Aluminum Chloride results in increased abundance of Aluminum] which results in increased cell chemotaxis], in HT29 Cells (PMID 32437896)
- [Aluminum Chloride results in increased abundance of Aluminum] which results in increased cell chemotaxis, in HT29 Cells (PMID 32437896)
- [Aluminum Chloride results in increased abundance of Aluminum] which results in increased cell migration, in HT29 Cells (PMID 32437896)
- Aluminum Chloride results in decreased cellular metabolic process, in Neurons, Cell Line, Tumor (PMID 34774662)
- Aluminum Chloride results in decreased cellular metabolic process, in Osteoblasts, Cell Line (PMID 36154299)
- chrysin inhibits the reaction [Aluminum Chloride results in decreased cellular metabolic process], in Neurons, Cell Line, Tumor (PMID 34774662)
- [Aluminum Chloride co-treated with Silver] results in increased cellular response to DNA damage stimulus, in Breast, Cell Line, Tumor (PMID 28893613)
- Aluminum Chloride inhibits the reaction [Silver results in increased cellular response to DNA damage stimulus], in Breast, Cell Line (PMID 28893613)
- Aluminum Chloride inhibits the reaction [Silver results in increased cellular response to DNA damage stimulus], in MCF-7 Cells (PMID 28893613)
- Acetylcysteine inhibits the reaction [[Aluminum Chloride affects mitotic cell cycle process] which results in increased G0 to G1 transition], in Osteoblasts, Cell Line (PMID 36154299)
- [Aluminum Chloride affects mitotic cell cycle process] which results in increased G0 to G1 transition, in Osteoblasts, Cell Line (PMID 36154299)
- CDKN1A protein affects the reaction [[Aluminum Chloride affects mitotic cell cycle process] which results in increased G0 to G1 transition], in Osteoblasts, Cell Line (PMID 36154299)
- STAT1 protein affects the reaction [[Aluminum Chloride affects mitotic cell cycle process] which results in increased G0 to G1 transition], in Osteoblasts, Cell Line (PMID 36154299)
- Aluminum Chloride affects mitotic cell cycle process, in Osteoblasts, Cell Line (PMID 36154299)
- Aluminum Chloride results in increased necrotic cell death, in Neurons, Cell Line, Tumor (PMID 34774662)
- chrysin inhibits the reaction [Aluminum Chloride results in increased necrotic cell death], in Neurons, Cell Line, Tumor (PMID 34774662)
- Aluminum Chloride results in increased negative regulation of cell population proliferation, in HT29 Cells (PMID 31971835)
- Aluminum Chloride results in increased negative regulation of cellular respiration, in Bronchi, Epithelial Cells, Cell Line, Transformed (PMID 33320250)
- Aluminum Chloride results in increased negative regulation of cellular respiration, in Lung, Fibroblasts, Cells, Cultured (PMID 33320250)
- Acetylcysteine inhibits the reaction [Aluminum Chloride results in increased positive regulation of ERK1 and ERK2 cascade], in HT29 Cells (PMID 31971835)
- Aluminum Chloride results in increased positive regulation of ERK1 and ERK2 cascade, in HT29 Cells (PMID 31971835)
- Aluminum Chloride results in increased positive regulation of metalloendopeptidase activity, in HT29 Cells (PMID 31971835)
- Aluminum Chloride results in increased positive regulation of protein localization to nucleus, in HT29 Cells (PMID 31971835)
- [Aluminum Chloride results in increased positive regulation of protein localization to nucleus] which affects the localization of RELA protein, in HT29 Cells (PMID 31971835)
- Aluminum Chloride results in increased positive regulation of superoxide anion generation, in HT29 Cells (PMID 31971835)
- Acetylcysteine inhibits the reaction [[Aluminum Chloride results in increased reactive oxygen species metabolic process] which results in increased abundance of Reactive Oxygen Species], in Osteoblasts, Cell Line, Intracellular Space (PMID 36154299)
- [Aluminum Chloride co-treated with Hydrogen Peroxide] affects reactive oxygen species metabolic process, in Neurons, Cell Line, Tumor (PMID 34774662)
- [[Aluminum Chloride co-treated with Hydrogen Peroxide] affects reactive oxygen species metabolic process] which results in increased abundance of Reactive Oxygen Species, in Neurons, Cell Line, Tumor (PMID 34774662)
- Aluminum Chloride results in increased reactive oxygen species metabolic process, in Osteoblasts, Cell Line (PMID 36154299)
- [Aluminum Chloride results in increased reactive oxygen species metabolic process] which results in increased abundance of Reactive Oxygen Species, in Osteoblasts, Cell Line, Intracellular Space (PMID 36154299)
- chrysin inhibits the reaction [[[Aluminum Chloride co-treated with Hydrogen Peroxide] affects reactive oxygen species metabolic process] which results in increased abundance of Reactive Oxygen Species], in Neurons, Cell Line, Tumor (PMID 34774662)
- [[Aluminum Chloride results in increased abundance of Aluminum] which results in increased secretion of VEGFA protein] which results in increased tube formation, in HT29 Cells (PMID 32437896)
